# CAND1-CUL2-RBX1 complex

Organism: Homo sapiens

## Subunits
Cullin-associated NEDD8-dissociated protein 1 (CAND1, UniProt Q86VP6). Key assembly factor of SCF (SKP1-CUL1-F-box protein) E3 ubiquitin ligase complexes that promotes the exchange of the substrate-recognition F-box subunit in SCF complexes, thereby playing a key role in the cellular repertoire of SCF complexes. Acts as a F-box protein exchange factor. The exchange activity of CAND1 is coupled with cycles of neddylation conjugation: in the deneddylated state, cullin-binding CAND1 binds CUL1-RBX1, increasing dissociation of the SCF complex and promoting exchange of the F-box protein. Probably plays a similar role in other cullin-RING E3 ubiquitin ligase complexes.
Cullin-2 (CUL2, UniProt Q13617). Core component of multiple cullin-RING-based ECS (ElonginB/C-CUL2/5-SOCS-box protein) E3 ubiquitin-protein ligase complexes, which mediate the ubiquitination of target proteins. May serve as a rigid scaffold in the complex and may contribute to catalysis through positioning of the substrate and the ubiquitin-conjugating enzyme. The E3 ubiquitin-protein ligase activity of the complex is dependent on the neddylation of the cullin subunit and is inhibited by the association of the deneddylated cullin subunit with TIP120A/CAND1 (By similarity). The functional specificity of the ECS complex depends on the substrate recognition component. ECS(VHL) mediates the ubiquitination of hypoxia-inducible factor (HIF).
E3 ubiquitin-protein ligase RBX1 (RBX1, UniProt P62877), EC 6.3.2.-. E3 ubiquitin ligase component of multiple cullin-RING-based E3 ubiquitin-protein ligase complexes which mediate the ubiquitination and subsequent proteasomal degradation of target proteins, including proteins involved in cell cycle progression, signal transduction, transcription and transcription-coupled nucleotide excision repair. The functional specificity of the E3 ubiquitin-protein ligase complexes depends on the variable substrate recognition components. As a component of the CSA complex promotes the ubiquitination of ERCC6 resulting in proteasomal degradation. Through the RING-type zinc finger, seems to recruit the E2 ubiquitination enzyme, like CDC34, to the complex and brings it into close proximity to the substrate. Probably also stimulates CDC34 autoubiquitination. May be required for histone H3 and histone H4 ubiquitination in response to ultraviolet and for subsequent DNA repair. Promotes the neddylation of CUL1, CUL2, CUL4 and CUL4 via its interaction with UBE2M. Involved in the ubiquitination of KEAP1, ENC1 and KLHL41. In concert with ATF2 and CUL3, promotes degradation of KAT5 thereby attenuating its ability to acetylate and activate ATM.